Possible Mus musculus genes, matched automatically to the figure's text: oh, sal, 106821731

Caption: Sal B protected RPE cells by Grx1 induction though activating the Nrf2 pathway. Sal B in RPE cells acts upon Nrf2, causing Nrf2 expression to increase in the cell and translocate to the nucleus. Nrf2 binds to the antioxidant response element (ARE), causing the activation of Grx1 transcription. Grx1 up-regulation enhances cell survival due to an improved redox state and prevention of PSSG accumulation in RPE cells.
Paper: Salvianolic Acid B (Sal B) Protects Retinal Pigment Epithelial Cells from Oxidative Stress-Induced Cell Death by Activating Glutaredoxin 1 (Grx1). Xiaobin Liu, et al. Int J Mol Sci. 2016 Nov;17(11):1835. PMC5133836, F8
Pathway figure: Sal B protected RPE cells by Grx1 induction though activating the Nrf2 pathway
